Pathway figure: IL-32θ gene expression in acute myeloid leukemia suppresses TNFA production
Paper: IL-32θ gene expression in acute myeloid leukemia suppresses TNF-α production. Man Sub Kim, et al. Oncotarget. 2015 Dec 1;6(38):40747-40761. PMC4747366, F7
Possible Homo sapiens genes, matched automatically to the figure's text: NFKB1, CRK, MAPK14, MAPK1, AIMP2, GRAP2, AHSA1, POLDIP2, MAPK11, MAPK12, MAPK13, TNF

Caption: The activation of p38 MAPK and NF-κB is steadily maintained by activated PKC or extrinsic cytokine-mediated receptor signaling pathway in AML. IL-32θ inhibits phosphorylations of p38 MAPK and NF-κB mediated via PKC, resulting in suppression of TNF-α production.
